A drug

Properties:
* Formula: C3H2F6O
* Exact mass: 168.0010
* Mol weight: 168.04

Efficacy:
* Anesthetic (inhalation)

Interactions:
* Drug interaction

Class:
* Neuropsychiatric agent
* DG02030  Anesthetics
* DG02027  General anesthetics
* DG02028  Inhalational anaesthetics
* DG01994  Halogenated hydrocarbons

The drug described above: Desflurane (JAN/USP/INN)
KEGG drug D00546
Also called: Suprane (TN)

Classification:
* Anatomical Therapeutic Chemical (ATC) classification > N NERVOUS SYSTEM > N01 ANESTHETICS > N01A ANESTHETICS, GENERAL > N01AB Halogenated hydrocarbons > N01AB07 Desflurane
* Therapeutic category of drugs in Japan > 1  Agents affecting nervous system and sensory organs > 11  Agents affecting central nervous system > 111  General anesthetics > 1119  Others
* Drug groups > Neuropsychiatric agent > DG02030  Anesthetics > DG02027  General anesthetics > DG02028  Inhalational anaesthetics > DG01994  Halogenated hydrocarbons
* New drug approvals in Japan [br08318.html] > Drugs with new active ingredients

Comment:
* Halogenated alkane derivative
* Same as: C07519
* Therapeutic category: 1119
* ATC code: N01AB07
* Product: D00546<JP/US>

Cross-references:
* CAS: 57041-67-5
* PubChem: 7847612
* LigandBox: D00546
* NIKKAJI: J444.212A
